JWS Online model lavrentovich1-user-2


lavrentovich1

A mathematical model of spontaneous calcium(II) oscillations in astrocytes.

  • Maxim Lavrentovich
  • Sheryl Hemkin
J. Theor. Biol. 2008; 251 (4): 553-560
Abstract
Astrocytes exhibit oscillations and waves of Ca2+ ions within their cytosol and it appears that this behavior helps facilitate the astrocyte's interaction with its environment, including its neighboring neurons. Often changes in the oscillatory behavior are initiated by an external stimulus such as glutamate, recently however, it has been observed that oscillations are also initiated spontaneously. We propose here a mathematical model of how spontaneous Ca2+ oscillations arise in astrocytes. This model uses the calcium-induced calcium release and inositol cross-coupling mechanisms coupled with a receptor-independent method for producing inositol (1,4,5)-trisphosphate as the heart of the model. By computationally mimicking experimental constraints we have found that this model provides results that are qualitatively similar to experiment.

1e-06 mole
1e-06 mole litre^(-1.0)
1e-06 mole litre^(-1.0) second^(-1.0)
1.0 second^(-1.0)
1.0 dimensionless
Compartments (id, dimensions, size)
ER Endoplasmic Reticulum 3.0 1.0
compartment Cytoplasm 3.0 1.0
Species (id, initial quantity, compartment)
X Cytoplasmic Calcium 0.1 compartment (Cytoplasm)
Y Calcium in ER 1.5 ER (Endoplasmic Reticulum)
Z IP3 0.1 compartment (Cytoplasm)

Reactions (id, equation, then rate law)
R1 vin ∅ > X

compartment * vin
R2 Calcium export from cell X > ∅

compartment * kout * X
R3 CICR Y > X

ER * 4 * vM3 * pow(k_CaA, n) * (pow(X, n) / ((pow(X, n) + pow(k_CaA, n)) * (pow(X, n) + pow(k_CaI, n)))) * (pow(Z, m) / (pow(Z, m) + pow(kip3, m))) * (Y - X)
R4 serca X > Y

compartment * vM2 * pow(X, 2) / (pow(X, 2) + pow(k2, 2))
R5 Leak flux Y > X

ER * kf * (Y - X)
R6 PLC ∅ > Z

compartment * vp * pow(X, 2) / (pow(X, 2) + pow(kp, 2))
R7 IP3 degradation Z > ∅

compartment * kdeg * Z

Global parameters

Id Value
k2 0.1 uM
k_CaA 0.15 uM
k_CaI 0.15 uM
kdeg 0.08 sec_1
kf 0.5 sec_1
kip3 0.1 uM
kout 0.5 sec_1
kp 0.3 uM
m 2.2 dimensionless
n 2.02 dimensionless
vM2 15.0 uM_sec_1
vM3 40.0 sec_1
vin 0.05 uM_sec_1
vp 0.05 uM_sec_1

Local parameters

Id Value Reaction

Assignment rules

Rate rules

Algebraic rules

Trigger Assignments